SynGO synapse annotation of MDGA1
Organism: Homo sapiens
Type: Gene Ontology causal activity model
Rationale: Fig.1: "Analysis of MDGA1-NL interaction using cell-surface binding assays" Fig.3: "MDGA knockdown increases inhibitory synapse density in an NL2-dependent manner in cultured neurons" Fig.4: "MDGA1 overexpression decreases inhibitory, but not excitatory, synaptic transmission in cultured cortical neurons" Fig.5: "MDGA1 cis expression inhibits NL2 activity in artificial synapse-formation assays and cell-adhesion assays" Coclusion: MDGA1 is a cis-interactor with NL2 and negatively affects its transsynaptic adhesion to neurexin and its ability to induce presynapse assembly.. Experimental description: - "Cultured hippocampal neurons were prepared from embryonic day 18 (E18) rat r mouse brain as described previously (2)." - "pGW1-MDGA1 encodes full-length human MDGA1 cloned (amino acids 1-955) "

Annotated activities:
1. activity of MDGA1 [PMID 28641112]
   part of: regulation of presynapse assembly (occurs in GABA-ergic synapse (part of hippocampal formation)) [PMID 28641112]

Gene products: MDGA1